Pathway figure: Metabolism of sulfur containing amino acids
Paper: Sulfurous Gases As Biological Messengers and Toxins: Comparative Genetics of Their Metabolism in Model Organisms. Neal D. Mathew, et al. J Toxicol. 2011;2011:394970. PMC3216388, F1
Candidate Mus musculus genes, from OCR of the figure and alias matching: Cbs, H2-S, H20

Caption: Metabolism of sulfur containing amino acids. (a) Homocysteine-dependent transsulfuration pathway that containing both cystathionine-β-synthase (CBS) and cystathionine-γ-lyase (CSE). Which is located in the cytosol and generates hydrogen sulfide (H2S). (b) H2S synthesis via aspartate aminotransferase (AAT) and 3-mercaptopyruvate sulfurtransferase (3MST), which occurs in the cytosol and mitochondria. (c) Catabolism of cysteine via cysteine dioxygenase (CDO) and AAT generates sulfur dioxide (SO2).
